MNXR165655: glucarolactone O-hydroxycinnamoyltransferase

Reaction: D-glucono-1,5-lactone + (E)-sinapoyl-CoA = 6-O-[(E)-sinapoyl]-D-glucono-1,5-lactone + CoA
Mass and charge balanced.
Compounds:
- D-glucono-1,5-lactone (MNXM1369177; chebi:16217), C6H10O6, charge 0, SMILES O=C1O[C@H](CO)[C@@H](O)[C@H](O)[C@H]1O
- (E)-sinapoyl-CoA (MNXM953; chebi:57393), C32H42N7O20P3S, charge -4, SMILES COC1=CC(/C=C/C(=O)SCCNC(=O)CCNC(=O)[C@H](O)C(C)(C)COP(=O)([O-])OP(=O)([O-])OC[C@H]2O[C@@H](N3C=NC4=C3N=CN=C4N)[C@H](O)[C@@H]2OP(=O)([O-])[O-])=CC(OC)=C1O
- 6-O-[(E)-sinapoyl]-D-glucono-1,5-lactone (MNXM4418; chebi:60076), C17H20O10, charge 0, SMILES COC1=CC(/C=C/C(=O)OC[C@H]2OC(=O)[C@H](O)[C@@H](O)[C@@H]2O)=CC(OC)=C1O
- CoA (MNXM727276; chebi:57287), C21H32N7O16P3S, charge -4, SMILES CC(C)(COP(=O)([O-])OP(=O)([O-])OC[C@H]1O[C@@H](N2C=NC3=C2N=CN=C3N)[C@H](O)[C@@H]1OP(=O)([O-])[O-])[C@@H](O)C(=O)NCCC(=O)NCCS
EC numbers: 2.3.1.132 (glucarolactone O-hydroxycinnamoyltransferase)

The same reaction in each source database:
- Rhea 14261: (E)-sinapoyl-CoA + D-glucono-1,5-lactone = 6-O-[(E)-sinapoyl]-D-glucono-1,5-lactone + CoA
